RAD51AP1: innate immunity interactions
Curated in InnateDB. Organism: Homo sapiens.

APP interacts with RAD51AP1 (physical association). protein array, PMID 21832049